Pathway figure: Scheme of developmental processes of gemma cup in Marchantia polymorpha
Paper: SHOT GLASS, an R2R3‐MYB transcription factor, promotes gemma cup and gametangiophore development in Marchantia polymorpha
. Yuuki Sakai, et al. New Phytol. 2025 Jul 29;247(6). PMC12371152, F8

Caption: Scheme of developmental processes of gemma cup in Marchantia polymorpha. Solid arrows, known positive regulatory pathways; blant‐ended arrow, known negative regulatory pathway; dashed arrows, positive regulatory pathways suggested in this study; thick arrows, positive regulatory pathways with unknown processes; thick blant‐ended arrows, negative regulatory pathways with unknown processes
